Automatic matches of the figure's words to Homo sapiens gene names (unchecked): ERVW-4, CTAA1, LNPEP, SERPINB6, HACD1, CAP1, SORBS1, BRD4, CAP2, NEAT1, SMC3

Caption: Biogenesis of lncRNAs. (A) LncRNA transcription occurs via multiple pathways from sense and antisense strands of protein-coding genes. Bidirectional transcription from the promoter of a protein-coding gene in the opposite direction. Intronic transcription occurs in intronic regions of protein-coding genes. Intergenic—the lncRNA is transcribed from regions between two protein-coding genes. (B) Most lncRNAs are transcribed by RNA polymerase II and are 5’ capped. (C) Alternative splicing occurs in most lncRNAs; however, this is less efficient compared to mRNA splicing. (D) Most lncRNAs are 3’ polyadenylated; however, some can undergo unique 3’ processing events, for example, NEAT1 3’ ends are processed by ribonuclease P to produce tRNA-like RNA products. Created in BioRender. Whitehouse, A. (2026) https://BioRender.com/c7ngp4s
Paper: The dynamic interplay between viruses and host non-coding RNA species. Lorraine Matandirotya, et al. FEMS Microbiol Rev. 2026;50(NA). PMC12927659, F3
Pathway figure: Biogenesis of lncRNAs
